Automatic matches of the figure's words to Homo sapiens gene names (unchecked): MIR593, MIR204, EPHB1, EPHB2, EPHB3, EPHB4, EPHB6, TP53, TP63, TP73, PTK2, STAT3, EFNB2

Caption: Overview of the roles of EphB2 in cancer. (A) EphB2 exerts its roles in tumor cell growth, invasion and metastasis, as well as angiogenesis through multiple signaling pathways. (B) Model of SEV-induced angiogenesis pathway. EphB2 on cancer cell–derived small extracellular vesicles (SEVs) binds to ephrin-B2 on endothelial cells, and induces ephrin-B2 reverse signaling through downstream phosphorylation and activation of STAT3, thereby promoting angiogenesis ().
Paper: The Roles of EphB2 in Cancer. Wei Liu, et al. Front Cell Dev Biol. 2022;10:788587. PMC8866850, F2
Pathway figure: Roles of EphB2 in Cancer
